IL33 (Homo sapiens): relations recorded in Comparative Toxicogenomics Database
Pathway Commons computed the links between genes from records about chemicals. Many just mean that two genes share a chemical or a treatment in the cited papers.

IL33 changes the state of IFNG; IL17A; MTOR [PMID 33887374]; RELA; TNF.
IL33 controls expression of CXCL1 [PMID 21949094]; CXCL8; IFNG; IL17A; IL1B; IL6; MMP2; MMP9; PTGS2; RELA; TNF.
IL33 has its expression controlled by AHR [PMID 35527008]; BMI1 [PMID 35288261]; GPR4 [PMID 34293432]; IL1B [PMID 35776887]; JUN [PMID 35776887]; TNF.
IL33 has its state changed by CES2 [PMID 11716702, 12171891, 15592324, 16203781, 16271446, 34699766]; CYP1A1 [PMID 32198085, 33887374]; CYP1A2 [PMID 12401345, 15155557, 17097115, 19135037, 21915887, 23850985 and 7 more]; CYP2A6 [PMID 29673796].
IL33 is affected by 1,1,1-trichloro-2,2-bis(4-hydroxyphenyl)ethane [PMID 30017638]; 17beta-estradiol [PMID 17404688, 20660070, 30017638]; 2,3,7,8-tetrachlorodibenzodioxine [PMID 31093659]; 2,3-bis(4-hydroxyphenyl)propionitrile [PMID 30445053]; 3,3',4,4',5-pentachlorobiphenyl [PMID 34256052, 35618242]; CH-223191 [PMID 31093659, 35527008]; Lactic Acid [PMID 30851411]; N-acetyl-L-cysteine [PMID 35776887]; Nicotine [PMID 29673796]; Rosiglitazone [PMID 34699766]; S-(1,2-dichlorovinyl)-L-cysteine [PMID 35811015]; SR11302 [PMID 35776887]; aflatoxin B1 [PMID 19770486, 21641981, 27153756]; avobenzone [PMID 31016361]; cadmium atom [PMID 31738976]; calcitriol [PMID 26485663]; cannabinoid [PMID 31250491]; crocidolite asbestos [PMID 25757056]; dexamethasone [PMID 22733784, 32976960]; diuron [PMID 24172598]; doxorubicin [PMID 29803840]; folic acid [PMID 22975265]; formaldehyde [PMID 27664576]; fragrance [PMID 24768652]; hydroquinone [PMID 31256213].
IL33 is affected by irinotecan [PMID 34699766]; lipopolysaccharide [PMID 29673796, 30445053, 35811015]; luteolin [PMID 34699766]; lysophosphatidylcholine [PMID 34293432]; nickel atom [PMID 24768652]; paracetamol [PMID 27761495, 33887374]; pentanal [PMID 26079696]; pentane-2,3-dione [PMID 30710127]; perfluorooctane-1-sulfonic acid [PMID 27153767]; phorbol 13-acetate 12-myristate [PMID 35717073]; poly(I:C) [PMID 25747661, 30017638]; polycyclic arene [PMID 35527008]; progesterone [PMID 17404688, 20660070]; quinazolines [PMID 23585867]; silicon dioxide [PMID 23806026, 35288261]; sodium dodecyl sulfate [PMID 31734321]; staurosporine [PMID 25747661]; triclosan [PMID 26048654]; valproic acid [PMID 29154799].
IL33 is in a complex with AHR.